One subsystem of iSF_1195, a genome-scale metabolic model of Shigella flexneri 2a str. 301: 1 reaction and 2 genes.

- H+ [cytosol] + Indole [cytosol] => H+ [periplasm] + Indole [periplasm]. Indole transport via proton symport, irreversible (periplasm), encoded by SF3597 and acrA [SF0408].

Subsystem: Tranpsort, Inner Membrane